Gbem_0803 - Desulfuromonadales
Desulfuromonadales, RegPrecise 3

Regulator family: GntR/MocR
Regulator type: Transcription factor
Genomes: Geobacter uraniumreducens Rf4 (3 genes); Geobacter sulfurreducens PCA (1 genes); Geobacter sp. FRC-32 (1 genes); Pelobacter carbinolicus str. DSM 2380 (4 genes); Geobacter sp. M21 (1 genes)
Most common sites: TACAGTTT-(17)-AACAGTCT-(12)-AACTGTTA, TACAGTCG-(17)-AACAGTTG-(3)-AAATGCCA, TACAGTTC-(17)-AACAGTTG-(12)-AACTGCTG, CACAGTTT-(17)-AACAGTTA-(11)-ATCTGTTA, AACAGTTG-(17)-AACAGATG-(11)-AACTGTTA, TACAGTCT-(17)-TACAGCTA-(11)-CAATGCCA

Regulated gene orthologs, most conserved first:
- Geob_2471 (alkylhydroperoxidase like protein, AhpD family): 1 of 5 genomes (Gura_2449)
- Gbem_0803 (Transcriptional regulator, GntR family): 1 of 5 genomes (Pcar_1599)
- GM21_0849 (Glycosyl transferase, group 2 family protein): 1 of 5 genomes (GM21_0849)
